3-hydroxy-geranyl diphsophate (cpd15823) in ModelSEED biochemistry

formula C10H19O8P2, charge -3, mass 329.0

BiGG 3hgrdp

Formed in:
- Isopentenyldiphosphate + methyl-3-hydroxyl diphosphate <=> PPi + 3-hydroxy-geranyl diphsophate (rxn10498)
Consumed in:
- Isopentenyldiphosphate + 3-hydroxy-geranyl diphsophate <=> PPi + 3-hydroxy-farnesyl diphosphate (rxn10538)